SynGO synapse annotation of Nedd4l
Organism: Mus musculus
Type: Gene Ontology causal activity model
Rationale: Figure 5: Nedd4-2 (NEDDL) is a ubiquitin E3 ligase that ubiquitinates GluA1 (GRIA1) at lysine-868 and mediate its surface expression in cortical neuron cultures. Figure 6, 7, 8: three epilepsy-associated missense mutations of Nedd4-2 (S233L, E271A, and H515P) exhibited reduced ability to ubiquitinate GluA1 in vitro. This also affected GluA1 surface expression.. Experimental description: M&M: "Primary cortical neuron cultures were made from p0-p1 mice as described previously"
Gene products: Nedd4l

Annotated activities:
1. activity of Nedd4l [cell fractionation, cell-based assay, direct assay, over expression analysis, qualitative western immunoblotting: PMID 28212375]
   part of: regulation of postsynaptic neurotransmitter receptor internalization (occurs in glutamatergic synapse (part of cerebral cortex)) [PMID 28212375]